Possible Homo sapiens genes, matched automatically to the figure's text: FES, ACD, ALAD

Caption: A: The heme biosynthetic pathway. Mitochondrial and cytosolic locations of the eight enzymes are shown circled and coloured. Commencing synthesis is ALAS on the inner mitochondrial membrane of the first intermediate as well as subsequent intermediates. Heme synthesis is regulated by heme at the level of ALAS via feedback repression. It has been suggested that frataxin may donate ferrous iron to protoporphyrin in the formation of heme; B: In the intestinal crypts the uptake of plasma transferrin-iron occurs by the transferrin receptor (TfR). In iron deficiency HFE complexes with TfR1 and to a much lesser extent with iron loading. (1) TfR binds to plasma diferric transferrin. (2) TfR is internalised by receptor mediated endocytosis. (3) In the cytoplasm a v-H+ATPase fuses with the endosome and acidifies it to release the iron from transferrin. Following ferrireduction Fe(II) is transported to the cytoplasm by a metal transporter. (4) possibly divalent metal transporter 1 (DMT1). The iron is then transported into the mitochondria where it is incorporated into heme. The mitochondria are also a major producer of iron sulphur clusters. (5) The transferrin receptor - apotransferrin complex then return to the cell membrane where at the neutral pH, apotransferrin dissociates. Heme, heme oxygenase and BVR may regulate gene transcription during enterocyte differentiation. FLVCR functions to export excess heme.
Paper: Heme in intestinal epithelial cell turnover, differentiation, detoxification, inflammation, carcinogenesis, absorption and motility. Phillip S Oates, et al. World J Gastroenterol. 2006 Jul 21;12(27):4281-4295. PMC4087737, F1
Pathway figure: A: The heme biosynthetic pathway
